MNXR106375: 2-aminophenol:oxygen oxidoreductase (dimerizing)

Reaction: 4 2-aminophenol + 3 O2 = 2 2-aminophenoxazin-3-one + 6 H2O
Mass and charge balanced.
Compounds:
- 2-aminophenol (MNXM1100; chebi:18112), C6H7NO, charge 0, SMILES NC1=C(O)C=CC=C1
- O2 (MNXM735438; chebi:15379), O2, charge 0, SMILES O=O
- 2-aminophenoxazin-3-one (MNXM2601; chebi:17293), C12H8N2O2, charge 0, SMILES NC1=CC2=NC3=CC=CC=C3OC2=CC1=O
- H2O (WATER; mnx:WATER), H2O, charge 0, SMILES [H]O[H]
EC numbers: 1.10.3.4 (o-aminophenol oxidase)

The same reaction in each source database:
- KEGG R00074 (2-aminophenol:oxygen oxidoreductase (dimerizing)): 4 2-Aminophenol + 3 Oxygen <=> 2 2-Aminophenoxazin-3-one + 6 H2O
- MetaCyc O-AMINOPHENOL-OXIDASE-RXN: 4 2-aminophenol + 3 dioxygen => 2 isophenoxazine + 6 H2O
- Rhea 40963: 4 2-aminophenol + 3 O2 = 2 2-aminophenoxazin-3-one + 6 H2O
- ModelSEED rxn00054 (2-aminophenol:oxygen oxidoreductase (dimerizing); 2-Aminophenol:oxygen oxidoreductase; R00074): 3 O2 + 4 o-Aminophenol = 6 H2O + 2 Isophenoxazine
